Type: protein
Organism: Homo sapiens

Targets:
[this protein] up-regulates the activity of JAK2 by binding. PMID 23898330
[this protein] is a component of [this protein]/INFGR1 (complex). PMID 19041276

Regulator: IFNGR2
Identifier: P38484
Protein name: Interferon gamma receptor 2